The metabolic pathway for polyunsaturated fatty acids linoleic and Alpha-linolenic acids
Low breast milk levels of long-chain n-3 fatty acids in allergic women, despite frequent fish intake. S Johansson, et al. Clin Exp Allergy. 2011 Apr;41(4):505-515. PMC3085074, F1

The metabolic pathway for polyunsaturated fatty acids linoleic and α-linolenic acids.
